A schematic illustration of unfolded protein response (UPR) and the effects of salicylic acid (SA) under stress condition in plants
The Multifaceted Roles of Plant Hormone Salicylic Acid in Endoplasmic Reticulum Stress and Unfolded Protein Response. Péter Poór, et al. Int J Mol Sci. 2019 Dec;20(23):5842. PMC6928836, Figure 1

A schematic illustration of unfolded protein response (UPR) and the effects of salicylic acid (SA) under stress condition in plants. The accumulation of unfolded proteins in the ER leads to the conformational changes and activated RNAse function of IRE1 (inositol-requiring enzyme 1), which mediates an unconventional splicing bZIP60 transcription factor mRNA. Spliced bZIP60 mRNA is translated to an active transcription factor and translocated to the nucleus and upregulates UPR genes containing unfolded protein response element (UPRE) and ER stress element (ERSE) in their promoters. bZIP28 and bZIP17 are activated by Golgi proteases (S2P and S1P). Then, the cleaved forms of bZIPs translocate into the nucleus and binds to ERSE to activate the UPR gene expression. NAC062 and NAC089 also undergo proteolytic cleavage and translocate to the nucleus to promote the transcription of UPR or cell death genes. SA has multifaceted roles in the regulation of defense or cell death processes in plants. SA is synthesized by phenylalanine ammonia-lyase (PAL) from L-phenylalanine (Phe) or in the isochorismate (IC) pathway by isochorismate synthase (ICS). Then through the activity of isochorismate pyruvate lyase (IPL) in the chloroplast, it is translocated to the cytosol by EDS5. SA induces high production of reactive oxygen (ROS) and nitrogen species (RNS) in chloroplast and mitochondria and activates NADPH oxidase, respectively. Simultaneously, SA activates various antioxidant enzymes, such as superoxide dismutases (SOD). SA induces cytochrome c (Cyt c) release from the mitochondrial inner membrane by the permeability transition pore (PTP), decreases the transcript levels of Bax inhibitor-1 (BI-1), and increases the expression of vacuolar processing enzymes (VPEs) inducing cell death. Moreover, SA has a significant effect on polyamine levels (e.g. that of spermine), influencing ER stress in plants. SA changes the redox homeostasis and induces the reduction and monomerization of NPR1, which is translocated to the nucleus where it binds to specific TGA transcriptions factors, inducing the expression of SA-induced defensive response genes (PRs). SA can be inactivated and stored as SA O-β-glucoside (SAG) in the vacuole. Detailed description and references are in the text.

Possible Homo sapiens genes, matched automatically to the figure's text: CS, CAT, NPR1, AR, SAG
